Curated chemical-gene interactions, Comparative Toxicogenomics Database
Organism: organism not stated

The compound binds to protein:
- TSPO (PMID 11266385)

Interactions in context:
- the compound binds to and results in decreased activity of TSPO protein (PMID 12730627, 16166312)

Compound: PK 11195 (MeSH C037850)
